Category: Perinatal Subarachnoid Hemorrhage
Organism: Homo sapiens
Source: DisGeNet, disease

Members (5):
- ADORA1, CASP3, EDN1, EDNRB, NOS2